RHEA:43084: tRNA (cytidine(34)-2'-O)-methyltransferase

Enzyme classification: EC 2.1.1.207, tRNA (cytidine(34)-2'-O)-methyltransferase
Equation: cytidine(34) in tRNA + S-adenosyl-L-methionine = 2'-O-methylcytidine(34) in tRNA + S-adenosyl-L-homocysteine + H(+)
Participants:
- cytidine(34) in tRNA: GENERIC:10331; reactive part CMP residue (CHEBI:82748, position 34)
- S-adenosyl-L-methionine [S-adenosyl-L-methionine zwitterion]: CHEBI:59789; formula C15H23N6O5S, charge 1; SMILES C[S+](CC[C@H]([NH3+])C(=O)[O-])C[C@H]1O[C@@H](n2cnc3c(N)ncnc32)[C@H](O)[C@@H]1O
- 2'-O-methylcytidine(34) in tRNA: GENERIC:10332; reactive part 2'-O-methylcytidine 5'-phosphate residue (CHEBI:74495, position 34)
- S-adenosyl-L-homocysteine [S-adenosyl-L-homocysteine zwitterion]: CHEBI:57856; formula C14H20N6O5S, charge 0; SMILES Nc1ncnc2c1ncn2[C@@H]1O[C@H](CSCC[C@H]([NH3+])C(=O)[O-])[C@@H](O)[C@H]1O
- H(+) [hydron]: CHEBI:15378; formula H, charge 1; SMILES [H+]
Reaction SMILES (left to right): *O[C@H]1[C@@H](O)[C@H](N2C=CC(N)=NC2=O)O[C@@H]1COP(*)(=O)[O-].C[S+](CC[C@H]([NH3+])C(=O)[O-])C[C@H]1O[C@@H](N2C=NC3=C2N=CN=C3N)[C@H](O)[C@@H]1O>>*O[C@H]1[C@@H](OC)[C@H](N2C=CC(N)=NC2=O)O[C@@H]1COP(*)(=O)[O-].NC1=NC=NC2=C1N=CN2[C@@H]1O[C@H](CSCC[C@H]([NH3+])C(=O)[O-])[C@@H](O)[C@H]1O.[H+]
Status: approved, chemically balanced.
Gene Ontology function: GO:0141098 tRNA (cytidine(34)-2'-O-ribose)-methyltransferase activity
Cross-references: EcoCyc RXN-11860; MetaCyc RXN-11860
Specific form of: a ribonucleotide in RNA + S-adenosyl-L-methionine = a 2'-O-methylribonucleotide in RNA + S-adenosyl-L-homocysteine + H(+) (RHEA:58956)

Enzymes curated in Swiss-Prot (27 proteins, 27 organisms):
- Bacillus subtilis (strain 168): cspR, tRNA (cytidine(34)/5-carboxymethylaminomethyluridine(34)/guanosine(34)-2'-O)-methyltransferase (O31590; physiological direction left-to-right; experimental; PMID:40794868)
- Drosophila melanogaster (Fruit fly): Trm7-34, tRNA (guanosine(34)-2'-O)-methyltransferase (Q9VDD9; experimental; PMID:31943105)
- Escherichia coli (strain K12): trmL, tRNA (cytidine(34)/5-carboxymethylaminomethyluridine(34)-2'-O)-methyltransferase (P0AGJ7; physiological direction left-to-right; experimental; PMID:20855540, PMID:23804755, PMID:26106808)
- Acidovorax sp. (strain JS42): trmL, tRNA (cytidine(34)/5-carboxymethylaminomethyluridine(34)-2'-O)-methyltransferase (A1WBM9; physiological direction left-to-right; by sequence model)
- Aeromonas hydrophila subsp. hydrophila (strain ATCC 7966 / DSM 30187 / BCRC 13018 / CCUG 14551 / JCM 1027 / KCTC 2358 / NCIMB 9240 / NCTC 8049): trmL, tRNA (cytidine(34)/5-carboxymethylaminomethyluridine(34)-2'-O)-methyltransferase (A0KEQ6; physiological direction left-to-right; by sequence model)
- Ancylobacter novellus (strain ATCC 8093 / DSM 506 / JCM 20403 / CCM 1077 / IAM 12100 / NBRC 12443 / NCIMB 10456) (Starkeya novella): trmL, tRNA (cytidine(34)/5-carboxymethylaminomethyluridine(34)-2'-O)-methyltransferase (D7A3L6; physiological direction left-to-right; by sequence model)
- Beijerinckia indica subsp. indica (strain ATCC 9039 / DSM 1715 / NCIMB 8712): trmL, tRNA (cytidine(34)/5-carboxymethylaminomethyluridine(34)-2'-O)-methyltransferase (B2IBT9; physiological direction left-to-right; by sequence model)
- Burkholderia ambifaria (strain ATCC BAA-244 / DSM 16087 / CCUG 44356 / LMG 19182 / AMMD) (Burkholderia cepacia (strain AMMD)): trmL, tRNA (cytidine(34)/5-carboxymethylaminomethyluridine(34)-2'-O)-methyltransferase (Q0BBL1; physiological direction left-to-right; by sequence model)
- Burkholderia cenocepacia (strain HI2424): trmL, tRNA (cytidine(34)/5-carboxymethylaminomethyluridine(34)-2'-O)-methyltransferase (A0KAS4; physiological direction left-to-right; by sequence model)
- Burkholderia pseudomallei (strain 1106a): trmL, tRNA (cytidine(34)/5-carboxymethylaminomethyluridine(34)-2'-O)-methyltransferase (A3NR15; physiological direction left-to-right; by sequence model)
- Escherichia coli O6:H1 (strain CFT073 / ATCC 700928 / UPEC): trmL, tRNA (cytidine(34)/5-carboxymethylaminomethyluridine(34)-2'-O)-methyltransferase (P0AGJ8; physiological direction left-to-right; by sequence model)
- Geobacillus stearothermophilus (Bacillus stearothermophilus): tRNA (cytidine(34)/5-carboxymethylaminomethyluridine(34)/guanosine(34)-2'-O)-methyltransferase (P32813; physiological direction left-to-right; by sequence model)
- Haemophilus influenzae (strain ATCC 51907 / DSM 11121 / KW20 / Rd): trmL, tRNA (cytidine(34)/5-carboxymethylaminomethyluridine(34)-2'-O)-methyltransferase (P44868; physiological direction left-to-right; by sequence model)
- Lactobacillus gasseri (strain ATCC 33323 / DSM 20243 / BCRC 14619 / CIP 102991 / JCM 1131 / KCTC 3163 / NCIMB 11718 / NCTC 13722 / AM63): LGAS_1346, tRNA (cytidine(34)/5-carboxymethylaminomethyluridine(34)/guanosine(34)-2'-O)-methyltransferase (Q042B4; physiological direction left-to-right; by sequence model)
- Lactococcus lactis subsp. cremoris (strain MG1363): llmg_1343, tRNA (cytidine(34)/5-carboxymethylaminomethyluridine(34)/guanosine(34)-2'-O)-methyltransferase (A2RKW7; physiological direction left-to-right; by sequence model)
- Listeria innocua serovar 6a (strain ATCC BAA-680 / CLIP 11262): lin0934, tRNA (cytidine(34)/5-carboxymethylaminomethyluridine(34)/guanosine(34)-2'-O)-methyltransferase (P69001; physiological direction left-to-right; by sequence model)
- Listeria monocytogenes serotype 4b (strain F2365): LMOf2365_0956, tRNA (cytidine(34)/5-carboxymethylaminomethyluridine(34)/guanosine(34)-2'-O)-methyltransferase (Q721N0; physiological direction left-to-right; by sequence model)
- Methylovorus glucosotrophus (strain SIP3-4): trmL, tRNA (cytidine(34)/5-carboxymethylaminomethyluridine(34)-2'-O)-methyltransferase (C6X9I5; physiological direction left-to-right; by sequence model)
- Mycoplasmoides genitalium (strain ATCC 33530 / DSM 19775 / NCTC 10195 / G37) (Mycoplasma genitalium): MG346, Probable tRNA (cytidine(34)/5-carboxymethylaminomethyluridine(34)-2'-O)-methyltransferase (P47588; physiological direction left-to-right; by sequence model)
- Mycoplasmoides pneumoniae (strain ATCC 29342 / M129 / Subtype 1) (Mycoplasma pneumoniae): MPN_521, Probable tRNA (cytidine(34)/5-carboxymethylaminomethyluridine(34)-2'-O)-methyltransferase (P75257; physiological direction left-to-right; by sequence model)
- Photorhabdus asymbiotica subsp. asymbiotica (strain ATCC 43949 / 3105-77) (Xenorhabdus luminescens (strain 2)): trmL, tRNA (cytidine(34)/5-carboxymethylaminomethyluridine(34)-2'-O)-methyltransferase (C7BSD3; physiological direction left-to-right; by sequence model)
- Polaromonas sp. (strain JS666 / ATCC BAA-500): trmL, tRNA (cytidine(34)/5-carboxymethylaminomethyluridine(34)-2'-O)-methyltransferase (Q12E50; physiological direction left-to-right; by sequence model)
- Saccharophagus degradans (strain 2-40 / ATCC 43961 / DSM 17024): trmL, tRNA (cytidine(34)/5-carboxymethylaminomethyluridine(34)-2'-O)-methyltransferase (Q21LN7; physiological direction left-to-right; by sequence model)
- Shewanella piezotolerans (strain WP3 / JCM 13877): trmL, tRNA (cytidine(34)/5-carboxymethylaminomethyluridine(34)-2'-O)-methyltransferase (B8CHC9; physiological direction left-to-right; by sequence model)
- Streptococcus pyogenes serotype M28 (strain MGAS6180): M28_Spy0301, tRNA (cytidine(34)/5-carboxymethylaminomethyluridine(34)/guanosine(34)-2'-O)-methyltransferase (Q48V41; physiological direction left-to-right; by sequence model)
- Synechocystis sp. (strain ATCC 27184 / PCC 6803 / Kazusa): slr0992, Probable tRNA (cytidine(34)/5-carboxymethylaminomethyluridine(34)-2'-O)-methyltransferase (P74516; physiological direction left-to-right; by sequence model)
- Yersinia pestis: trmL, tRNA (cytidine(34)/5-carboxymethylaminomethyluridine(34)-2'-O)-methyltransferase (Q74Y93; physiological direction left-to-right; by sequence model)

Literature: PMID:20855540
